EC 5.4.99.39: beta-amyrin synthase (BRENDA) (part 2 of 3)
Reaction: (3S)-2,3-epoxy-2,3-dihydrosqualene = beta-amyrin

Protein in Gypsophila vaccaria: studied in [Meesapyodsuk 2007, Yendo 2010]; BS (A3E7Y8) [Ma 2018]
Natural substrates and products in Gypsophila vaccaria: enzyme is involved in saponin biosynthesis [Meesapyodsuk 2007]; (3S)-2,3-epoxy-2,3-dihydrosqualene <=> beta-amyrin [Ma 2018]
Substrates and products in Gypsophila vaccaria: 2,3-oxidosqualene -> beta-amyrin [Meesapyodsuk 2007]; (S)-2,3-oxidosqualene -> beta-amyrin [Yendo 2010]
Function in Gypsophila vaccaria: evolution (analysis of conserved domains and the evolutionary relationships between different beta-amyrin synthases from plants, sequence comparisons and phylogenetic analysis, detailed overview. The enzyme belongs to the family of oxidosqualene cyclases (OSC)) [Ma 2018]; metabolism (beta-amyrin synthase (beta-AS) is an important key enzyme in the mevalonic acid (MVA) pathway. It is a cyclase responsible for cyclization of 2,3-oxidosqualene into beta-amyrin, which is defined as an important branch point between primary and secondary metabolism. beta-AS is responsible for the production of oleanane-type triterpene saponin) [Ma 2018]; physiological function (beta-amyrin synthase is one of the most important key enzymes for triterpene skeleton formation in higher plants) [Ma 2018]
Source tissue in Gypsophila vaccaria: leaf (predominant expression in leaf) [Meesapyodsuk 2007]; leaf [Yendo 2010]; root [Yendo 2010]; seed [Yendo 2010]; analysis of temporal and spatial specificity of the expression of beta-AS [Ma 2018]
Variants in Gypsophila vaccaria: functional expression in Saccharomyces cerevisiae results in production of beta-amyrin [Meesapyodsuk 2007]
Subunits in Gypsophila vaccaria: x * 87500, calculated [Meesapyodsuk 2007]; x * 87521, sequence calculation [Ma 2018]
Molecular weight in Gypsophila vaccaria: 87500 Da (x * 87500, calculated) [Meesapyodsuk 2007]
pI in Gypsophila vaccaria: 5.89 (sequence calculation) [Ma 2018]
Cloning in Gypsophila vaccaria: expression in Saccharomyces cerevisiae [Meesapyodsuk 2007]; gene beta-AS, sequence comparisons and phylogenetic analysis [Ma 2018]
Names used in Gypsophila vaccaria: SvBS [Meesapyodsuk 2007]; B-AS [Yendo 2010]; beta-AS [Ma 2018]

Protein in Polygala tenuifolia: studied in [Jin 2014]; A1E4D1 [Ma 2018]
Natural substrates and products in Polygala tenuifolia: (3S)-2,3-epoxy-2,3-dihydrosqualene <=> beta-amyrin [Ma 2018]
Function in Polygala tenuifolia: metabolism (expression of PtBS in the triterpenoid synthase-deficient yeast mutant GIL77 leads to the production of beta-amyrin as sole product) [Jin 2014]; evolution (analysis of conserved domains and the evolutionary relationships between different beta-amyrin synthases from plants, sequence comparisons and phylogenetic analysis, detailed overview. The enzyme belongs to the family of oxidosqualene cyclases (OSC)) [Ma 2018]; metabolism (beta-amyrin synthase (beta-AS) is an important key enzyme in the mevalonic acid (MVA) pathway. It is a cyclase responsible for cyclization of 2,3-oxidosqualene into beta-amyrin, which is defined as an important branch point between primary and secondary metabolism. beta-AS is responsible for the production of oleanane-type triterpene saponin) [Ma 2018]; physiological function (beta-amyrin synthase is one of the most important key enzymes for triterpene skeleton formation in higher plants) [Ma 2018]
Expression in Polygala tenuifolia: up-regulated (highest expression in roots) [Jin 2014]
Source tissue in Polygala tenuifolia: flower (moderate expression) [Jin 2014]; leaf (minor expression) [Jin 2014]; root (highest expression) [Jin 2014]; seed (moderate expression) [Jin 2014]; stem (moderate expression) [Jin 2014]; analysis of temporal and spatial specificity of the expression of beta-AS [Ma 2018]
Subunits in Polygala tenuifolia: x * 87343, sequence calculation [Ma 2018]
Molecular weight in Polygala tenuifolia: 87350 Da (calculated from cDNA) [Jin 2014]
pI in Polygala tenuifolia: 6.21 (sequence calculation) [Ma 2018]
Cloning in Polygala tenuifolia: expression of PtBS in the triterpenoid synthase-deficient yeast mutant GIL77 leads to the production of beta-amyrin as sole product [Jin 2014]; gene beta-AS, sequence comparisons and phylogenetic analysis [Ma 2018]
Names used in Polygala tenuifolia: amyrin synthase [Jin 2014]; PtBS [Jin 2014]; beta-AS [Ma 2018]

Protein in Medicago truncatula: AMY1 (Q84PE3) [Iturbe-Ormaetxe 2003]; studied in [Yendo 2010, Ma 2018]
Natural substrates and products in Medicago truncatula: (3S)-2,3-epoxy-2,3-dihydrosqualene <=> beta-amyrin [Ma 2018]
Substrates and products in Medicago truncatula: (S)-2,3-oxidosqualene -> beta-amyrin [Iturbe-Ormaetxe 2003, Yendo 2010]
Function in Medicago truncatula: evolution (analysis of conserved domains and the evolutionary relationships between different beta-amyrin synthases from plants, sequence comparisons and phylogenetic analysis, detailed overview. The enzyme belongs to the family of oxidosqualene cyclases (OSC)) [Ma 2018]; metabolism (beta-amyrin synthase (beta-AS) is an important key enzyme in the mevalonic acid (MVA) pathway. It is a cyclase responsible for cyclization of 2,3-oxidosqualene into beta-amyrin, which is defined as an important branch point between primary and secondary metabolism. beta-AS is responsible for the production of oleanane-type triterpene saponin) [Ma 2018]; physiological function (beta-amyrin synthase is one of the most important key enzymes for triterpene skeleton formation in higher plants) [Ma 2018]
Expression in Medicago truncatula: up-regulated (the treatment with 0.1 mM methyl jasmonate yields greater accumulation of beta-amyrin as well as B-AS activity) [Yendo 2010]; up-regulated (the enzyme is inducible by methyl jasmonate by 50fold in cell suspension cultures) [Ma 2018]
Source tissue in Medicago truncatula: leaf [Yendo 2010]; root [Yendo 2010]; cell suspension culture [Ma 2018]
Variants in Medicago truncatula: functional expression in Saccharomyces cerevisiae results in production of beta-amyrin [Iturbe-Ormaetxe 2003]
Cloning in Medicago truncatula: expression in Saccharomyces cerevisiae [Iturbe-Ormaetxe 2003]
Names used in Medicago truncatula: MtAMY1 [Iturbe-Ormaetxe 2003]; B-AS [Yendo 2010]; beta-AS [Ma 2018]

Protein in Panax ginseng: OSCPNY1 (O82140) [Kushiro 1998]; studied in [Kushiro 2000, Yendo 2010]
Substrates and products in Panax ginseng: 2,3-oxidosqualene -> beta-amyrin [Kushiro 1998, Kushiro 2000]; (S)-2,3-oxidosqualene -> beta-amyrin [Yendo 2010]
Source tissue in Panax ginseng: root (hairy root) [Kushiro 1998]; root (adventitious roots) [Yendo 2010]
Variants in Panax ginseng: functional expression in Saccharomyces cerevisiae mutant lacking lanosterol synthase activity results in production of beta-amyrin [Kushiro 1998]; C262S (mutation in region responsible for product differentiation. Like wild-type, mutant produces beta-amyrin as sole product) [Kushiro 2000]; M258I/W259L (mutation in region responsible for product differentiation. Mutant produces 40.5% beta-amyrin, 53.4% lupeol, 3.6% butyrospermol and 2.5% germanicol) [Kushiro 2000]; W259L (mutation in region responsible for product differentiation. Mutant produces 30.3% beta-amyrin, 54.6% lupeol, 3.6% butyrospermol and 3.4% germanicol) [Kushiro 2000]; Y261H (mutation in region responsible for product differentiation. Mutant produces 2.4% lupeol, 13.6% germanicol and 84% of dammara-18(E),21-dien-3beta-ol, dammara-18(Z),21-dien-3beta-ol and dammara-18(28),21-dien-3beta-ol) [Kushiro 2000]
Subunits in Panax ginseng: x * 88000, calculated [Kushiro 1998]
Molecular weight in Panax ginseng: 88000 Da (x * 88000, calculated) [Kushiro 1998]
Cloning in Panax ginseng: expression in Saccharomyces cerevisae [Kushiro 1998]
Names used in Panax ginseng: PNY [Kushiro 1998]; B-AS [Yendo 2010]

Protein in Malus domestica: OSC2 (C7SCX1) [Brendolise 2011]; OSC1 (C7SCX0) (hybrid) [Andre 2016]
Natural substrates and products in Malus domestica: (S)-2,3-oxidosqualene <=> beta-amyrin (via dammarenyl cation) [Andre 2016]
Substrates and products in Malus domestica: MdOSC1 is a mixed amyrin synthase, with a 5:1 ratio of alpha-amyrin to beta-amyrin. The alpha-amyrin to beta-amyrin to lupeol production ratio for MdOSC1 from (S)-2,3-oxidosqualene is 85:13:2 [Andre 2016]
Function in Malus domestica: metabolism (MdOSC1 and MdOSC5 are key genes in apple fruit triterpene biosynthesis, analysis of biosynthetic pathway of triterpenic acids in apple, overview. The gene expression of MdOSC1 is linked to the concentrations of ursolic and oleanolic acid) [Andre 2016]; analysis of triterpenes from apple fruits in a collection of 20 contrasting apple cultivars, expression patterns of triterpene-related genes in different apple cultivars, overview [Andre 2016]; physiological function (the enzyme is involved in the biosynthesis of pentacyclic triterpenes, which, in apple, account for 32-70% of the epicuticular waxes, depending on the cultivar) [Andre 2016]
Source tissue in Malus domestica: fruit peel [Brendolise 2011]; epidermis [Andre 2016]; fruit [Andre 2016]
Variants in Malus domestica: transient expression of MdOSC1 and MdOSC5 together with CYP716A175 confirms the ratio between the different triterpene backbones observed after transient expression of MdOSC1 and MDOSC5 alone, overview [Andre 2016]
Cloning in Malus domestica: expressed in Nicotiana benthamiana leaves and in Pichia methanolica [Brendolise 2011]; gene OSC1, DNA and amino acid sequence determination and analysis, sequence comparisons and phylogenetic analysis, quantitative real-time PCR expression analysis of the enzyme in apple fruits, functional recombinant expression in Nicotiana benthamiana via transformation by Agrobacterium tumefaciens strain GV3101 resulting in production of alpha-amyrin, beta-amyrin, and lupeol. MdOSC1 produces predominantly alpha-amyrin, beta-amyrin to a lesser extent, and small amounts of lupeol [Andre 2016]
Names used in Malus domestica: OSC2 [Brendolise 2011]; MdOSC1 [Andre 2016]; OPSC 1 [Andre 2016]

Protein in Artemisia annua: studied in [Kirby 2008]; BAS (B1P7H3) [Ma 2018]
Natural substrates and products in Artemisia annua: (3S)-2,3-epoxy-2,3-dihydrosqualene <=> beta-amyrin [Ma 2018]
Substrates and products in Artemisia annua: 2,3-oxidosqualene -> beta-amyrin [Kirby 2008]
Function in Artemisia annua: evolution (analysis of conserved domains and the evolutionary relationships between different beta-amyrin synthases from plants, sequence comparisons and phylogenetic analysis, detailed overview. The enzyme belongs to the family of oxidosqualene cyclases (OSC)) [Ma 2018]; metabolism (beta-amyrin synthase (beta-AS) is an important key enzyme in the mevalonic acid (MVA) pathway. It is a cyclase responsible for cyclization of 2,3-oxidosqualene into beta-amyrin, which is defined as an important branch point between primary and secondary metabolism. beta-AS is responsible for the production of oleanane-type triterpene saponin) [Ma 2018]; physiological function (beta-amyrin synthase is one of the most important key enzymes for triterpene skeleton formation in higher plants) [Ma 2018]
Source tissue in Artemisia annua: analysis of temporal and spatial specificity of the expression of beta-AS [Ma 2018]
Variants in Artemisia annua: functional expression in Saccharomyces cerevisiae results in production of beta-amyrin [Kirby 2008]
Subunits in Artemisia annua: x * 87503, sequence calculation [Ma 2018]
pI in Artemisia annua: 5.87 (sequence calculation) [Ma 2018]
Cloning in Artemisia annua: expression in Saccharomyces cerevisiae [Kirby 2008]; gene beta-AS, sequence comparisons and phylogenetic analysis [Ma 2018]
Application in Artemisia annua: synthesis (engineering of the sterol pathway in Saccharomyces cerevisiae for production of beta-amyrin. Expression of enzyme gene plus manipulation of 3-hydroxy-3-methylglutaryl-CoA reductase and lanosterol synthase in Saccharomyces cerevisiae leads to levels of 6 mg beta-amyrin per l of culture) [Kirby 2008]
Names used in Artemisia annua: beta-AS [Ma 2018]

Protein in Eleutherococcus senticosus: A0A1P8W708 [Jo 2017]
Natural substrates and products in Eleutherococcus senticosus: (3S)-2,3-epoxy-2,3-dihydrosqualene <=> beta-amyrin [Jo 2017]
Substrates and products in Eleutherococcus senticosus: metabolite identification by GC/MS analysis [Jo 2017]
Function in Eleutherococcus senticosus: metabolism (the enzyme is involved in the putative saponin biosynthetic pathway from 2,3-oxidosqualene in Eleutherococcus senticosus, overview) [Jo 2017]; physiological function (beta-amyrin in Eleutherococcus senticosus may play a key role in saponin biosynthesis) [Jo 2017]
Expression in Eleutherococcus senticosus: up-regulated (the enzyme is induced by methyl jasmonate (MeJA). The transcription of EsBAS is clearly enhanced at 12 and 24 h after MeJA treatment and reduced to the level of the control (without MeJA treatment) at 72 h after MeJA treatment) [Jo 2017]
Source tissue in Eleutherococcus senticosus: bark [Jo 2017]; leaf (low expression level) [Jo 2017]; transcriptomics analysis of plant leaves, quantitative order of EsBAS mRNA accumulation is roots - stem barks - leaves in descending order [Jo 2017]; root (highest expression level) [Jo 2017]; stem [Jo 2017]
Subunits in Eleutherococcus senticosus: x * 88400, about, sequence calculation [Jo 2017]
Cloning in Eleutherococcus senticosus: gene EsBAS, DNA and amino acid sequence determination and analysis, phylogenetic analysis, transcriptomics analysis of plant leaves, quantitative PCR enzyme expression analysis, recombinant expression of teh enzyme in Saccharomyces cerevisiae ERG7-deficient mutant strain. Functional recombinant coexpression of the gene encoding hygromycin phosphotransferase (HPT), gene CYP716A244 (EC 1.14.14.126), and gene EsBAS in transgenic tobacco plant leaves via Agrobacterium tumefaciens strain GV3101-mediated transformation. Metabolite identification by GC/MS analysis [Jo 2017]
Names used in Eleutherococcus senticosus: EsBAS [Jo 2017]

Protein in Eschenbachia blinii: A0A2P0VE73 (i.e. Conyza blinii, collected in 2014 from Panzhihua, Sichuan, China) [Sun 2017]
Natural substrates and products in Eschenbachia blinii: (3S)-2,3-epoxy-2,3-dihydrosqualene <=> beta-amyrin [Sun 2017]
Substrates and products in Eschenbachia blinii: metabolite identification by GC-MS/MS analysis [Sun 2017]
Function in Eschenbachia blinii: evolution (the sequence of the mature protein contains the highly conserved motifs (QXXXGXW/DCTAE) of OSCs and (MWCYCR) of beta-amyrin synthases) [Sun 2017]; physiological function (Conyza blinii is a widely used medicinal herb in southwestern China. The main pharmacological components of Conyza blinii are a class of oleanane-type pentacyclic triterpene glycosides, known as conyzasaponins, which are thought to be synthesized from beta-amyrin. The beta-amyrin synthase mediates cyclization of 2,3-oxidosqualene to yield beta-amyrin. The enzyme is an oxidosqualene cyclase (OSC) involved in conyzasaponin biosynthesis) [Sun 2017]
Expression in Eschenbachia blinii: up-regulated (the transcription of gene CbbAS is upregulated 4-24 h after treatment of seedlings with methyl jasmonate) [Sun 2017]
Source tissue in Eschenbachia blinii: seedling [Sun 2017]
Subunits in Eschenbachia blinii: x * 87700, about, sequence calculation [Sun 2017]
Cloning in Eschenbachia blinii: gene BAS, DNA and amino acid sequence determination and analysis, phylogenetic analysis, functional recombinant expressison in Saccharomyces cerevisiae strain INVSc1 under the control of GAL1 promoter yielding beta-amyrin, beta-amyrin biosynthesis pathway engineered in yeast, overview. Metabolite identification by GC-MS/MS analysis [Sun 2017]
Names used in Eschenbachia blinii: bAS [Sun 2017]; betaAS [Sun 2017]; CbbAS [Sun 2017]; OSC [Sun 2017]; Oxidosqualene cyclase [Sun 2017]

Protein in Platycodon grandiflorus: A0A1Z2WUZ5 [Um 2017]
Natural substrates and products in Platycodon grandiflorus: (3S)-2,3-epoxy-2,3-dihydrosqualene <=> beta-amyrin [Um 2017]
Substrates and products in Platycodon grandiflorus: GC-MS analysis metabolite identification [Um 2017]
Function in Platycodon grandiflorus: evolution (PlgOSC1 not only contains a DCTAE motif that is implicated in substrate binding, but also has four repeats of the QXXXGXW motif, which is a typical feature of the triterpene synthase superfamily. PlgOSC1 has a Try residue in the MWCYCR motif that plays a role in the formation of beta-amyrin) [Um 2017]; metabolism (the enzyme synthesizes beta-amyrin, a central precursor in the platycoside biosynthesis pathway, overview. 69 platycosides are identified from Platycodon grandiflorum) [Um 2017]
Source tissue in Platycodon grandiflorus: flower [Um 2017]; leaf [Um 2017]; about equal enzyme expression in the different tissues, quantitative tissue-specific real-time RT-PCR gene expression analysis [Um 2017]; root [Um 2017]; stem [Um 2017]
Subunits in Platycodon grandiflorus: x * 87996, sequence calculation [Um 2017]
Cloning in Platycodon grandiflorus: gene bAS, DNA and amino acid sequence determination and analysis, sequence comparisons and phylogenetic tree, recombinant expression in Saccharomyces cerevisiae strain GIL77, real-time RT-PCR enzyme expression analysis, MS analysis metabolite identification [Um 2017]
Names used in Platycodon grandiflorus: bAS [Um 2017]; PlgOSC1 [Um 2017]

Protein in Panax quinquefolius: bAS2 (N0BQ25) [Ma 2018]
Natural substrates and products in Panax quinquefolius: (3S)-2,3-epoxy-2,3-dihydrosqualene <=> beta-amyrin [Ma 2018]
Function in Panax quinquefolius: evolution (analysis of conserved domains and the evolutionary relationships between different beta-amyrin synthases from plants, sequence comparisons and phylogenetic analysis, detailed overview. The enzyme belongs to the family of oxidosqualene cyclases (OSC)) [Ma 2018]; metabolism (beta-amyrin synthase (beta-AS) is an important key enzyme in the mevalonic acid (MVA) pathway. It is a cyclase responsible for cyclization of 2,3-oxidosqualene into beta-amyrin, which is defined as an important branch point between primary and secondary metabolism. beta-AS is responsible for the production of oleanane-type triterpene saponin) [Ma 2018]; beta-AS of Panax quinquefolius does not cross the membrane, three-dimensional enzyme structure modeling [Ma 2018]; physiological function (beta-amyrin synthase is one of the most important key enzymes for triterpene skeleton formation in higher plants) [Ma 2018]
Localisation in Panax quinquefolius: beta-AS of Panax quinquefolius does not cross the membrane [Ma 2018]
Source tissue in Panax quinquefolius: analysis of temporal and spatial specificity of the expression of beta-AS [Ma 2018]
Subunits in Panax quinquefolius: x * 87775, sequence calculation [Ma 2018]
pI in Panax quinquefolius: 5.92 (sequence calculation) [Ma 2018]
Cloning in Panax quinquefolius: gene beta-AS, sequence comparisons and phylogenetic analysis [Ma 2018]
Names used in Panax quinquefolius: BAS2 [Ma 2018]; beta-AS [Ma 2018]

Protein in Aster sedifolius: studied in [Confalonieri 2009, Yendo 2010]; OXA1 (Q5D7Q8) [Cammareri 2008]
Substrates and products in Aster sedifolius: (S)-2,3-oxidosqualene -> beta-amyrin [Confalonieri 2009, Cammareri 2008, Yendo 2010]
Source tissue in Aster sedifolius: flower [Cammareri 2008]; leaf (the transcript level of OXA1 is very low in leaf during early vegetative stages as compared to early reproductive stages) [Cammareri 2008]; OXA1 is deficient in roots of early reproductive stage [Cammareri 2008]; leaf [Yendo 2010]; root [Yendo 2010]
Cloning in Aster sedifolius: expressed in Medicago truncatula [Confalonieri 2009]; expressed in Saccharomyces cerevisiae strain YNN295 [Cammareri 2008]
Names used in Aster sedifolius: OXA1 [Confalonieri 2009, Cammareri 2008]; B-AS [Yendo 2010]

Protein in Aster tataricus: studied in [Sawai 2011]
Natural substrates and products in Aster tataricus: (S)-2,3-oxidosqualene -> beta-amyrin [Sawai 2011]
Source tissue in Aster tataricus: flower [Sawai 2011]; leaf [Sawai 2011]; leaf (of root and leaf of stem) [Sawai 2011]; radical leaf [Sawai 2011]; rhizome [Sawai 2011]; root [Sawai 2011]; stem [Sawai 2011]; stolon [Sawai 2011]
Names used in Aster tataricus: bAS [Sawai 2011]; BAS-like 2 [Sawai 2011]

Protein in Avena longiglumis: Q6IWA0 [Ma 2018]
Natural substrates and products in Avena longiglumis: (3S)-2,3-epoxy-2,3-dihydrosqualene <=> beta-amyrin [Ma 2018]
Function in Avena longiglumis: evolution (analysis of conserved domains and the evolutionary relationships between different beta-amyrin synthases from plants, sequence comparisons and phylogenetic analysis, detailed overview. The enzyme belongs to the family of oxidosqualene cyclases (OSC)) [Ma 2018]; metabolism (beta-amyrin synthase (beta-AS) is an important key enzyme in the mevalonic acid (MVA) pathway. It is a cyclase responsible for cyclization of 2,3-oxidosqualene into beta-amyrin, which is defined as an important branch point between primary and secondary metabolism. beta-AS is responsible for the production of oleanane-type triterpene saponin) [Ma 2018]; three-dimensional enzyme structure modeling [Ma 2018]; physiological function (beta-amyrin synthase is one of the most important key enzymes for triterpene skeleton formation in higher plants) [Ma 2018]
Localisation in Avena longiglumis: cytoplasm (beta-AS of Avena longiglumis is anchored to a specific site in the cytoplasmic matrix to perform the catalytic function) [Ma 2018]
Source tissue in Avena longiglumis: analysis of temporal and spatial specificity of the expression of beta-AS [Ma 2018]
Subunits in Avena longiglumis: x * 86859, sequence calculation [Ma 2018]
pI in Avena longiglumis: 6.12 (sequence calculation) [Ma 2018]
Cloning in Avena longiglumis: gene beta-AS, sequence comparisons and phylogenetic analysis [Ma 2018]
Names used in Avena longiglumis: beta-AS [Ma 2018]

Protein in Panax japonicus: A0A0H3YJP6 [Ma 2018]
Natural substrates and products in Panax japonicus: (3S)-2,3-epoxy-2,3-dihydrosqualene <=> beta-amyrin [Ma 2018]
Function in Panax japonicus: evolution (analysis of conserved domains and the evolutionary relationships between different beta-amyrin synthases from plants, sequence comparisons and phylogenetic analysis, detailed overview. The enzyme belongs to the family of oxidosqualene cyclases (OSC)) [Ma 2018]; metabolism (beta-amyrin synthase (beta-AS) is an important key enzyme in the mevalonic acid (MVA) pathway. It is a cyclase responsible for cyclization of 2,3-oxidosqualene into beta-amyrin, which is defined as an important branch point between primary and secondary metabolism. beta-AS is responsible for the production of oleanane-type triterpene saponin) [Ma 2018]; beta-AS of Panax japonicus does not cross the membrane, three-dimensional enzyme structure modeling [Ma 2018]; physiological function (beta-amyrin synthase is one of the most important key enzymes for triterpene skeleton formation in higher plants) [Ma 2018]
Localisation in Panax japonicus: beta-AS of Panax japonicus does not cross the membrane [Ma 2018]
Source tissue in Panax japonicus: analysis of temporal and spatial specificity of the expression of beta-AS [Ma 2018]
Subunits in Panax japonicus: x * 87900, sequence calculation [Ma 2018]
pI in Panax japonicus: 5.84 (sequence calculation) [Ma 2018]
Cloning in Panax japonicus: gene beta-AS, sequence comparisons and phylogenetic analysis [Ma 2018]
Names used in Panax japonicus: beta-AS [Ma 2018]

Protein in Glycyrrhiza glabra: high expression of enzyme from day 4 to day 20 in medium inducing soyasaponin production, low level of expression after day 24 or in standard medium [Hayashi 2001]; bAS1 (Q9MB42) [Shabani 2010]
Substrates and products in Glycyrrhiza glabra: 2,3-oxidosqualene -> beta-amyrin (product: sole product) [Hayashi 2001]; (S)-2,3-oxidosqualene -> beta-amyrin [Shabani 2010]
Expression in Glycyrrhiza glabra: up-regulated (after 24 h of elicitation, beta-amyrin synthase transcripts are increased at 0.1, 1, and 2 mM of methyl jasmonate, and they are increased at 0.1 and 1 mM salicylic acid) [Shabani 2010]
Source tissue in Glycyrrhiza glabra: root [Shabani 2010]
Variants in Glycyrrhiza glabra: functional expression in Saccharomyces cerevisiae mutant lacking lanosterol synthase activity results in production of beta-amyrin [Hayashi 2001]
Subunits in Glycyrrhiza glabra: x * 87500, calculated [Hayashi 2001]
Molecular weight in Glycyrrhiza glabra: 87500 Da (x * 87500, calculated) [Hayashi 2001]
Cloning in Glycyrrhiza glabra: expression in Saccharomyces cerevisiae [Hayashi 2001]
Names used in Glycyrrhiza glabra: bAS [Shabani 2010]

Protein in Solanum lycopersicum: TTS1 (E7DN63) (cultivars MicroTom, M82, and Ailsa Craig; TTS1 (E7DN63): variants M82, Ailsa Craig, and MicroTom) [Wang 2011]
Substrates and products in Solanum lycopersicum: (3S)-2,3-epoxy-2,3-dihydrosqualene -> beta-amyrin (product: isoform SITT1 produces 13% beta-amyrin) [Wang 2011]; (S)-2,3-oxidosqualene -> beta-amyrin [Wang 2011]
Source tissue in Solanum lycopersicum: fruit [Wang 2011]
Cloning in Solanum lycopersicum: expressed in Saccharomyces cerevisiae mutant GIL77 [Wang 2011]; expressed in Saccharomyces cerevisiae mutant strain GIL77 [Wang 2011]
Purification in Solanum lycopersicum: thin-layer chromatography [Wang 2011]
Names used in Solanum lycopersicum: multifunctional OSC [Wang 2011]; SITTS1 [Wang 2011]; SlTTS1 [Wang 2011]

Protein in Barbarea vulgaris: LUP5 (H9NAL5) [Ma 2018]
Natural substrates and products in Barbarea vulgaris: (3S)-2,3-epoxy-2,3-dihydrosqualene <=> beta-amyrin [Ma 2018]
Function in Barbarea vulgaris: evolution (analysis of conserved domains and the evolutionary relationships between different beta-amyrin synthases from plants, sequence comparisons and phylogenetic analysis, detailed overview. The enzyme belongs to the family of oxidosqualene cyclases (OSC)) [Ma 2018]; metabolism (beta-amyrin synthase (beta-AS) is an important key enzyme in the mevalonic acid (MVA) pathway. It is a cyclase responsible for cyclization of 2,3-oxidosqualene into beta-amyrin, which is defined as an important branch point between primary and secondary metabolism. beta-AS is responsible for the production of oleanane-type triterpene saponin) [Ma 2018]; physiological function (beta-amyrin synthase is one of the most important key enzymes for triterpene skeleton formation in higher plants) [Ma 2018]
Source tissue in Barbarea vulgaris: analysis of temporal and spatial specificity of the expression of beta-AS [Ma 2018]
Subunits in Barbarea vulgaris: x * 87503, sequence calculation [Ma 2018]
pI in Barbarea vulgaris: 6.29 (sequence calculation) [Ma 2018]
Cloning in Barbarea vulgaris: gene beta-AS, sequence comparisons and phylogenetic analysis [Ma 2018]
Names used in Barbarea vulgaris: beta-AS [Ma 2018]

Protein in Bupleurum chinense: BAS1 (B0ZSP3) [Ma 2018]
Natural substrates and products in Bupleurum chinense: (3S)-2,3-epoxy-2,3-dihydrosqualene <=> beta-amyrin [Ma 2018]
Function in Bupleurum chinense: evolution (analysis of conserved domains and the evolutionary relationships between different beta-amyrin synthases from plants, sequence comparisons and phylogenetic analysis, detailed overview. The enzyme belongs to the family of oxidosqualene cyclases (OSC)) [Ma 2018]; metabolism (beta-amyrin synthase (beta-AS) is an important key enzyme in the mevalonic acid (MVA) pathway. It is a cyclase responsible for cyclization of 2,3-oxidosqualene into beta-amyrin, which is defined as an important branch point between primary and secondary metabolism. beta-AS is responsible for the production of oleanane-type triterpene saponin) [Ma 2018]; physiological function (beta-amyrin synthase is one of the most important key enzymes for triterpene skeleton formation in higher plants) [Ma 2018]
Source tissue in Bupleurum chinense: analysis of temporal and spatial specificity of the expression of beta-AS [Ma 2018]
Subunits in Bupleurum chinense: x * 87791, sequence calculation [Ma 2018]
pI in Bupleurum chinense: 6.02 (sequence calculation) [Ma 2018]
Cloning in Bupleurum chinense: gene beta-AS, sequence comparisons and phylogenetic analysis [Ma 2018]
Names used in Bupleurum chinense: beta-AS [Ma 2018]

References:
[Hayashi 2001] Hayashi, H.; Huang, P.; Kirakosyan, A.; Inoue, K.; Hiraoka, N.; Ikeshiro, Y.; Kushiro, T.; Shibuya, M.; Ebizuka, Y. Cloning and characterization of a cDNA encoding beta-amyrin synthase involved in glycyrrhizin and soyasaponin biosyntheses in licorice (2001), Biol. Pharm. Bull., 24, 912-916.
[Kushiro 1998] Kushiro, T.; Shibuya, M.; Ebizuka, Y. beta-Amyrin synthase - cloning of oxidosqualene cyclase that catalyzes the formation of the most popular triterpene among higher plants (1998), Eur. J. Biochem., 256, 238-244.
[Kirby 2008] Kirby, J.; Romanini, D.W.; Paradise, E.M.; Keasling, J.D. Engineering triterpene production in Saccharomyces cerevisiae-beta-amyrin synthase from Artemisia annua (2008), FEBS J., 275, 1852-1859.
[Kushiro 2000] Kushiro, T.; Shibuya, M.; Masuda, K.; Ebizuka, Y. Mutational studies on triterpene synthases: engineering lupeol synthase into beta-amyrin synthase (2000), J. Am. Chem. Soc., 122, 6816-6824.
[Iturbe-Ormaetxe 2003] Iturbe-Ormaetxe, I.; Haralampidis, K.; Papadopoulou, K.; Osbourn, A.E. Molecular cloning and characterization of triterpene synthases from Medicago truncatula and Lotus japonicus (2003), Plant Mol. Biol., 51, 731-743.
[Meesapyodsuk 2007] Meesapyodsuk, D.; Balsevich, J.; Reed, D.W.; Covello, P.S. Saponin biosynthesis in Saponaria vaccaria. cDNAs encoding beta-amyrin synthase and a triterpene carboxylic acid glucosyltransferase (2007), Plant Physiol., 143, 959-969.
[Confalonieri 2009] Confalonieri, M.; Cammareri, M.; Biazzi, E.; Pecchia, P.; Fevereiro, M.P.; Balestrazzi, A.; Tava, A.; Conicella, C. Enhanced triterpene saponin biosynthesis and root nodulation in transgenic barrel medic (Medicago truncatula Gaertn.) expressing a novel beta-amyrin synthase (AsOXA1) gene (2009), Plant Biotechnol. J., 7, 172-182.
[Cammareri 2008] Cammareri, M.; Consiglio, M.F.; Pecchia, P.; Corea, G.; Lanzotti, V.; Ibeas, J.I.; Tava, A.; Conicella, C. Molecular characterization of ?-amyrin synthase from Aster sedifolius L. and triterpenoid saponin analysis (2008), Plant Sci., 175, 255-261.
[Brendolise 2011] Brendolise, C.; Yauk, Y.K.; Eberhard, E.D.; Wang, M.; Chagne, D.; Andre, C.; Greenwood, D.R.; Beuning, L.L. An unusual plant triterpene synthase with predominant alpha-amyrin-producing activity identified by characterizing oxidosqualene cyclases from Malus × domestica (2011), FEBS J., 278, 2485-2499.
[Sawai 2011] Sawai, S.; Uchiyama, H.; Mizuno, S.; Aoki, T.; Akashi, T.; Ayabe, S.; Takahashi, T. Molecular characterization of an oxidosqualene cyclase that yields shionone, a unique tetracyclic triterpene ketone of Aster tataricus (2011), FEBS Lett., 585, 1031-1036.
[Yendo 2010] Yendo, A.C.; de Costa, F.; Gosmann, G.; Fett-Neto, A.G. Production of plant bioactive triterpenoid saponins: elicitation strategies and target genes to improve yields (2010), Mol. Biotechnol., 46, 94-104.
[Wang 2011] Wang, Z.; Guhling, O.; Yao, R.; Li, F.; Yeats, T.H.; Rose, J.K.; Jetter, R. Two oxidosqualene cyclases responsible for biosynthesis of tomato fruit cuticular triterpenoids (2011), Plant Physiol., 155, 540-552.
[Shabani 2010] Shabani, L.; Ehsanpour, A.; Esmaeili, A. Assessment of squalene synthase and beta-amyrin synthase gene expression in licorice roots treated with methyl jasmonate and salicylic acid using real-time qPCR (2010), Russ. J. Plant Physiol., 57, 480-484.
[Jin 2014] Jin, M.L.; Lee, D.Y.; Um, Y.; Lee, J.H.; Park, C.G.; Jetter, R.; Kim, O.T. Isolation and characterization of an oxidosqualene cyclase gene encoding a beta-amyrin synthase involved in Polygala tenuifolia Willd. saponin biosynthesis (2014), Plant Cell Rep., 33, 511-519.
[Jo 2017] Jo, H.J.; Han, J.Y.; Hwang, H.S.; Choi, Y.E. beta-Amyrin synthase (EsBAS) and beta-amyrin 28-oxidase (CYP716A244) in oleanane-type triterpene saponin biosynthesis in Eleutherococcus senticosus (2017), Phytochemistry, 135, 53-63 .
[Sun 2017] Sun, R.; Liu, S.; Tang, Z.Z.; Zheng, T.R.; Wang, T.; Chen, H.; Li, C.L.; Wu, Q. beta-Amyrin synthase from Conyza blinii expressed in Saccharomyces cerevisiae (2017), FEBS open bio, 7, 1575-1585 .
[Um 2017] Um, Y.; Jin, M.; Lee, D.; Kim, C.; Hong, C.; Lee, Y.; Kim, O. Functional characterization of the beta-amyrin synthase gene involved in platycoside biosynthesis in Platycodon grandiflorum (2017), Hortic. Environ. Biotechnol., 58, 613-619 .
[Andre 2016] Andre, C.; Legay, S.; Deleruelle, A.; Nieuwenhuizen, N.; Punter, M.; Brendolise, C.; Cooney, J.; Lateur, M.; Hausman, J.; Larondelle, Y.; Laing, W. Multifunctional oxidosqualene cyclases and cytochrome P450 involved in the biosynthesis of apple fruit triterpenic acids (2016), New Phytol., 211, 1279-1294 .
[Ma 2018] Ma, Y.; Yang, R.; Zhou, S.; Yin, Y.; Zhang, X.; Liu, Y. beta-Amyrin synthase, one of the most important key enzymes for triterpene skeleton formation in higher plants (2018), Pak. J. Bot., 50, 231-243 .